fitm2 (ZFIN:ZDB-GENE-050508-5)
GO-CAM causal activity model. Organism: Danio rerio.

Annotated activities:
- fitm2 acts causally upstream of or within glucose homeostasis [mutant phenotype: PMID 26963759]
- fitm2 acts causally upstream of or within pancreas regeneration [mutant phenotype: PMID 26963759]
- fitm2 acts causally upstream of or within endocrine pancreas development [mutant phenotype: PMID 26963759]
- fitm2 acts causally upstream of or within type B pancreatic cell development [mutant phenotype: PMID 26963759]
- fitm2 acts causally upstream of or within lipid storage [mutant phenotype: PMID 18160536]